Possible Homo sapiens genes, matched automatically to the figure's text: SLTM, TYR, TYRP1, AKR1B10

Caption: Schematic representation of the biosynthetic pathway of lanthipeptides exemplified by prochlorosin 2.8. A shorthand notation for lanthionine structures is shown in the box. Leader and core peptides are not shown in proportion to their actual lengths.
Paper: High Divergence of the Precursor Peptides in Combinatorial Lanthipeptide Biosynthesis. Qi Zhang, et al. ACS Chem Biol. 2014 Nov 21;9(11):2686-2694. PMC4245175, F1
Pathway figure: Schematic representation of the biosynthetic pathway of lanthipeptides exemplified by prochlorosin 2.8
